Organism: Homo sapiens
Source: miRTarBase
Content: experimentally tested microRNA to target interactions; genes are those of the organism named

Weak evidence from HITS-CLIP, PMID 19536157 (7):
- SOX17 (SRY-box transcription factor 17)
- MAPK1 (mitogen-activated protein kinase 1)
- LAIR1 (leukocyte associated immunoglobulin like receptor 1)
- SLC4A1AP (solute carrier family 4 member 1 adaptor protein)
- MACROD2 (mono-ADP ribosylhydrolase 2)
- BTNL3 (butyrophilin like 3)
- ZNF598 (zinc finger protein 598, E3 ubiquitin ligase)

Weak evidence from HITS-CLIP, PMID 23824327 (8):
- A1CF (APOBEC1 complementation factor)
- LHFPL2 (LHFPL tetraspan subfamily member 2)
- IL2RA (interleukin 2 receptor subunit alpha)
- SMNDC1 (survival motor neuron domain containing 1)
- IRX2 (iroquois homeobox 2)
- CHCHD5 (coiled-coil-helix-coiled-coil-helix domain containing 5)
- IKBKE-AS1 (IKBKE antisense RNA 1)
- ZDHHC5 (zDHHC palmitoyltransferase 5)

Weak evidence from HITS-CLIP, PMID 27418678 (2):
CHRDL1, MMAB

Weak evidence from PAR-CLIP, PMID 20371350 (2):
ARPP19, ATG2A

Weak evidence from PAR-CLIP, PMID 21572407 (4):
ATXN1, MDM2, RHOC, SUN2

Weak evidence from PAR-CLIP, PMID 22012620 (2):
- EXOC8 (exocyst complex component 8)
- CNKSR2 (connector enhancer of kinase suppressor of Ras 2)

Weak evidence from PAR-CLIP, PMID 22100165 (1):
- AKR7A2 (aldo-keto reductase family 7 member A2)

Weak evidence from PAR-CLIP, PMID 23446348 (2):
- WTAP (WT1 associated protein)
- MARCHF9 (membrane associated ring-CH-type finger 9)

Weak evidence from PAR-CLIP, PMID 23592263 (6):
COL4A1 MRPL52 MTMR4 POLR2D TSC22D2 TTC14

Weak evidence from PAR-CLIP, PMID 24398324 (2):
- TJAP1 (tight junction associated protein 1)
- NCOA3 (nuclear receptor coactivator 3)

Weak evidence from PAR-CLIP, PMID 26701625 (1):
KDM6B

Weak evidence from PAR-CLIP, PMID 27292025 (3):
ERGIC1 SH3TC2 SZT2

microRNA: hsa-miR-6808-3p
